Organism: Mus musculus
Source: miRTarBase
Content: experimentally tested microRNA to target interactions; genes are those of the organism named

Weak evidence from HITS-CLIP聽, PMID 24038734 (1):
Tgfbr3

microRNA: hsa-miR-4701-5p
